 (BioModels MODEL2408040003): *Porphyrin and Chlorophyll Metabolism
Organism: an unnamed organism
5 reactions and 5 genes.

- 2 H + O2 + Coproporphyrinogen_III -> 2 H2O + 2 CO2 + Protoporphyrinogen_IX in the cytosol. coproporphyrinogen oxidase (EC 1.3.3.3), encoded by LdBPK_061330.
- 1.5 O2 + Protoporphyrinogen_IX -> 3 H2O + Protoporphyrin in the cytosol. protoporphyrinogen oxidase (EC 1.3.3.4), encoded by LdBPK_061340.
- Fe2 + Protoporphyrin -> H + Protoheme in the cytosol. Heme B synthesis reaction (EC 4.99.1.1), encoded by LdBPK_171580.
- H2O + Farnesyl_diphosphate + Protoheme -> H + Diphosphate + Heme_O in the mitochondria. Heme O synthase, mitochondrial (EC 2.5.1.-), encoded by LdBPK_231920.
- H2O + Heme_O -> 4 H + Heme_A in the mitochondria. Heme A synthase, mitochondrial (EC 1.3), encoded by LdBPK_282880.